IRC15 (SGD:S000005938)
Organism: Saccharomyces cerevisiae S288C
Type: Gene Ontology causal activity model

Annotated activities:
- IRC15 has microtubule binding [direct assay: PMID 19285398]
- IRC15 acts in microtubule anchoring [mutant phenotype: PMID 19285398]
- IRC15 acts in mitotic recombination [mutant phenotype: PMID 18085829]
- IRC15 acts in positive regulation of mitotic cell cycle [mutant phenotype: PMID 19285398]
- IRC15 acts in microtubule nucleation [direct assay: PMID 19285398]
- IRC15 acts in attachment of mitotic spindle microtubules to kinetochore [mutant phenotype: PMID 19285398]
- IRC15 acts in meiotic sister chromatid segregation [mutant phenotype: PMID 18069899]
- IRC15 has oxidoreductase activity, acting on NAD(P)H [direct assay: PMID 30267443]
Other statements:
- IRC15 (located in cytoplasm) [high throughput direct assay: PMID 14562095]
- IRC15 (located in microtubule) [direct assay: PMID 19285398]